10-hydroxydecanoic acid
Mus musculus, Comparative Toxicogenomics Database, MeSH C000621793

Effects on cell and tissue processes:
- [Tretinoin affects fatty acid metabolic process] which results in decreased abundance of 10-hydroxydecanoic acid, in Fetus, Palate (PMID 37278767)
